# (2Z,6E)-hedycaryol synthase
KEGG ortholog K23046
Symbol: hcs
EC: 4.2.3.187

[Functional classification]
* KEGG Orthology (KO) > Not Included in Pathway or Brite > Unclassified: metabolism > Enzymes with EC numbers
* Enzymes > 4. Lyases > 4.2  Carbon-oxygen lyases > 4.2.3  Acting on phosphates > 4.2.3.187  (2Z,6E)-hedycaryol synthase

[References]
* Baer P et al. Hedycaryol synthase in complex with nerolidol reveals terpene cyclase mechanism. Chembiochem 15:213-6 (2014) PMID:24399794
